Reaction: Reduced acceptor (MNXM1102420) + 2-oxoglutarate (MNXM1368744) = (S)-2-hydroxyglutarate (MNXM733231) + Acceptor (MNXM8975)
Not balanced or not checked.
Compounds:
- Reduced acceptor (MNXM1102420; sabiorkM:3063)
- 2-oxoglutarate (MNXM1368744; chebi:16810), C5H4O5, charge -2, SMILES O=C([O-])CCC(=O)C(=O)[O-]
- (S)-2-hydroxyglutarate (MNXM733231; chebi:16782), C5H6O5, charge -2, SMILES O=C([O-])CC[C@H](O)C(=O)[O-]
- Acceptor (MNXM8975; keggC:C00028)

The same reaction in each source database:
- SABIO-RK: (S)-2-Hydroxyglutarate + Acceptor = 2-Oxoglutarate + Reduced acceptor

Names: L-2-hydroxyglutarate dehydrogenase
EC numbers: 1.1.99.2 (L-2-hydroxyglutarate dehydrogenase)
Source identifiers: SABIO-RK 792
MetaNetX MNXR189089
